Organism: Mycobacterium tuberculosis (strain ATCC 25177 / H37Ra)

Member: Phosphomethylpyrimidine synthase, gene thiC (MRA_0429), UniProt A5TZE9, EC 4.1.99.17
  5-amino-1-(5-phospho-beta-D-ribosyl)imidazole + S-adenosyl-L-methionine = 4-amino-2-methyl-5-(phosphooxymethyl)pyrimidine + CO + 5'-deoxyadenosine + formate + L-methionine + 3 H(+) [RHEA:24840]
  Cofactors: [4Fe-4S] cluster
  Evidence for the pathway: by sequence model
Member: Thiazole synthase, gene thiG (MRA_0423), UniProt A5TZE3, EC 2.8.1.10
  [ThiS sulfur-carrier protein]-C-terminal-Gly-aminoethanethioate + 2-iminoacetate + 1-deoxy-D-xylulose 5-phosphate = [ThiS sulfur-carrier protein]-C-terminal Gly-Gly + 2-[(2R,5Z)-2-carboxy-4-methylthiazol-5(2H)-ylidene]ethyl phosphate + 2 H2O + H(+) [RHEA:26297]
  Location: Cytoplasm
  Evidence for the pathway: by sequence model

Sub-pathway: thiamine phosphate from 4-amino-2-methyl-5-diphosphomethylpyrimidine and 4-methyl-5-(2-phosphoethyl)-thiazole
Step 1 of 1: Thiamine-phosphate synthase, gene thiE (MRA_0420), UniProt A5TZE0, EC 2.5.1.3
  2-[(2R,5Z)-2-carboxy-4-methylthiazol-5(2H)-ylidene]ethyl phosphate + 4-amino-2-methyl-5-(diphosphooxymethyl)pyrimidine + 2 H(+) = thiamine phosphate + CO2 + diphosphate [RHEA:47844]
  2-(2-carboxy-4-methylthiazol-5-yl)ethyl phosphate + 4-amino-2-methyl-5-(diphosphooxymethyl)pyrimidine + 2 H(+) = thiamine phosphate + CO2 + diphosphate [RHEA:47848]
  4-methyl-5-(2-phosphooxyethyl)-thiazole + 4-amino-2-methyl-5-(diphosphooxymethyl)pyrimidine + H(+) = thiamine phosphate + diphosphate [RHEA:22328]
  Cofactors: Mg(2+)
  Evidence for the pathway: by sequence model

Pathway: thiamine diphosphate biosynthesis (cofactor biosynthesis) in Mycobacterium tuberculosis (strain ATCC 25177 / H37Ra).
